MNXR168497: reaction in the MetaNetX namespace

Reaction: octadecanoyl-CoA + malonyl-CoA + methylmalonyl-CoA + 2 H(+) = 2 CO2 + 4-hydroxy-5-methyl-6-heptadecylpyran-2-one + 3 CoA
Mass and charge balanced.

The same reaction in each source database:
- Rhea 44300: methylmalonyl-CoA + octadecanoyl-CoA + malonyl-CoA + 2 H(+) = 4-hydroxy-5-methyl-6-heptadecylpyran-2-one + 2 CO2 + 3 CoA
